PDR18 (SGD:S000005353)
Organism: Saccharomyces cerevisiae S288C
Type: Gene Ontology causal activity model

Annotated activities:
- PDR18 acts in sterol homeostasis [PMID 21831043]
- PDR18 acts in response to xenobiotic stimulus [PMID 21831043]
Other statements:
- PDR18 (located in cytosol) [PMID 26928762]
- PDR18 (located in mitochondrion) [PMID 14576278]